A KEGG reference pathway (all organisms)

## Reaction sequence 1
1) Phytyl diphosphate + Homogentisate => 2-Methyl-6-phytylquinol. Reaction R07500: Phytyl diphosphate + Homogentisate <=> 2-Methyl-6-phytylquinol + Diphosphate + CO2 [EC 2.5.1.115]. Catalysed by homogentisate phytyltransferase / homogentisate geranylgeranyltransferase (HPT, HGGT, K09833). Genes: Arabidopsis HPT1.
2) 2-Methyl-6-phytylquinol => 2,3-Dimethyl-5-phytylquinol. Reaction R07501: 2-Methyl-6-phytylquinol + S-Adenosyl-L-methionine <=> 2,3-Dimethyl-5-phytylquinol + S-Adenosyl-L-homocysteine [EC 2.1.1.295]. Catalysed by MPBQ/MSBQ methyltransferase (VTE3, APG1, K12502); MPBQ/MSBQ methyltransferase (K18534). Genes: Arabidopsis APG1.
3) Reaction R07502: 2,3-Dimethyl-5-phytylquinol <=> gamma-Tocopherol [EC 5.5.1.24]. Catalysed by tocopherol cyclase (VTE1, SXD1, K09834). Genes: Arabidopsis VTE1.
4) gamma-Tocopherol => alpha-Tocopherol. Reaction R07236: S-Adenosyl-L-methionine + gamma-Tocopherol <=> S-Adenosyl-L-homocysteine + alpha-Tocopherol [EC 2.1.1.95]. Catalysed by tocopherol O-methyltransferase (K05928). Genes: Arabidopsis G-TMT.
5) From the product of step 1: Reaction R07503: 2-Methyl-6-phytylquinol <=> delta-Tocopherol [EC 5.5.1.24]. Catalysed by tocopherol cyclase (VTE1, SXD1, K09834). Genes: Arabidopsis VTE1.
6) delta-Tocopherol => beta-Tocopherol. Reaction R07504: delta-Tocopherol + S-Adenosyl-L-methionine <=> beta-Tocopherol + S-Adenosyl-L-homocysteine [EC 2.1.1.95]. Catalysed by tocopherol O-methyltransferase (K05928). Genes: Arabidopsis G-TMT.
7) From the substrate of step 1: Geranylgeranyl diphosphate + Homogentisate => 6-Geranylgeranyl-2-methylbenzene-1,4-diol. Reaction R10708: Geranylgeranyl diphosphate + Homogentisate <=> Diphosphate + 6-Geranylgeranyl-2-methylbenzene-1,4-diol + CO2 [EC 2.5.1.116]. Catalysed by homogentisate phytyltransferase / homogentisate geranylgeranyltransferase (HPT, HGGT, K09833). Genes: Arabidopsis HPT1.
8) 6-Geranylgeranyl-2-methylbenzene-1,4-diol => 6-Geranylgeranyl-2,3-dimethylbenzene-1,4-diol. Reaction R10710: S-Adenosyl-L-methionine + 6-Geranylgeranyl-2-methylbenzene-1,4-diol <=> S-Adenosyl-L-homocysteine + 6-Geranylgeranyl-2,3-dimethylbenzene-1,4-diol [EC 2.1.1.295]. Catalysed by MPBQ/MSBQ methyltransferase (VTE3, APG1, K12502); MPBQ/MSBQ methyltransferase (K18534). Genes: Arabidopsis APG1.
9) 6-Geranylgeranyl-2,3-dimethylbenzene-1,4-diol => gamma-Tocotrienol. Reaction R10624: gamma-Tocotrienol <=> 6-Geranylgeranyl-2,3-dimethylbenzene-1,4-diol [EC 5.5.1.24]. Catalysed by tocopherol cyclase (VTE1, SXD1, K09834). Genes: Arabidopsis VTE1.
10) gamma-Tocotrienol => alpha-Tocotrienol. Reaction R10491: S-Adenosyl-L-methionine + gamma-Tocotrienol <=> S-Adenosyl-L-homocysteine + alpha-Tocotrienol [EC 2.1.1.95]. Catalysed by tocopherol O-methyltransferase (K05928). Genes: Arabidopsis G-TMT.
11) From the product of step 7: 6-Geranylgeranyl-2-methylbenzene-1,4-diol => delta-Tocotrienol. Reaction R10623: delta-Tocotrienol <=> 6-Geranylgeranyl-2-methylbenzene-1,4-diol [EC 5.5.1.24]. Catalysed by tocopherol cyclase (VTE1, SXD1, K09834). Genes: Arabidopsis VTE1.
12) delta-Tocotrienol => beta-Tocotrienol. Reaction R10492: S-Adenosyl-L-methionine + delta-Tocotrienol <=> S-Adenosyl-L-homocysteine + beta-Tocotrienol [EC 2.1.1.95]. Catalysed by tocopherol O-methyltransferase (K05928). Genes: Arabidopsis G-TMT.

## Reaction sequence 2
1) Reaction R01717: Chorismate <=> Isochorismate [EC 5.4.4.2]. Catalysed by salicylate biosynthesis isochorismate synthase (pchA, K01851); isochorismate synthase (entC, K02361); menaquinone-specific isochorismate synthase (menF, K02552); isochorismate synthase / 2-succinyl-5-enolpyruvyl-6-hydroxy-3-cyclohexene-1-carboxylate synthase / 2-succinyl-6-hydroxy-2,4-cyclohexadiene-1-carboxylate synthase / o-succinylbenzoate synthase (PHYLLO, K14759). Genes: Arabidopsis ICS2, EDS16, PHYLLO; E. coli entC, menF.
2) Isochorismate => 2-Succinyl-5-enolpyruvyl-6-hydroxy-3-cyclohexene-1-carboxylate. Reaction R08165: Isochorismate + 2-Oxoglutarate <=> 2-Succinyl-5-enolpyruvyl-6-hydroxy-3-cyclohexene-1-carboxylate + CO2 [EC 2.2.1.9]. Catalysed by 2-succinyl-5-enolpyruvyl-6-hydroxy-3-cyclohexene-1-carboxylate synthase (menD, K02551); isochorismate synthase / 2-succinyl-5-enolpyruvyl-6-hydroxy-3-cyclohexene-1-carboxylate synthase / 2-succinyl-6-hydroxy-2,4-cyclohexadiene-1-carboxylate synthase / o-succinylbenzoate synthase (PHYLLO, K14759). Genes: Arabidopsis PHYLLO; E. coli menD.
3) 2-Succinyl-5-enolpyruvyl-6-hydroxy-3-cyclohexene-1-carboxylate => (1R,6R)-6-Hydroxy-2-succinylcyclohexa-2,4-diene-1-carboxylate. Reaction R08166: 2-Succinyl-5-enolpyruvyl-6-hydroxy-3-cyclohexene-1-carboxylate <=> (1R,6R)-6-Hydroxy-2-succinylcyclohexa-2,4-diene-1-carboxylate + Pyruvate [EC 4.2.99.20]. Catalysed by 2-succinyl-6-hydroxy-2,4-cyclohexadiene-1-carboxylate synthase (menH, K08680); isochorismate synthase / 2-succinyl-5-enolpyruvyl-6-hydroxy-3-cyclohexene-1-carboxylate synthase / 2-succinyl-6-hydroxy-2,4-cyclohexadiene-1-carboxylate synthase / o-succinylbenzoate synthase (PHYLLO, K14759). Genes: Arabidopsis PHYLLO; E. coli menH.
4) (1R,6R)-6-Hydroxy-2-succinylcyclohexa-2,4-diene-1-carboxylate => 2-Succinylbenzoate. Reaction R04031: 2-Succinylbenzoate + H2O <=> (1R,6R)-6-Hydroxy-2-succinylcyclohexa-2,4-diene-1-carboxylate [EC 4.2.1.113]. Catalysed by o-succinylbenzoate synthase (menC, K02549); isochorismate synthase / 2-succinyl-5-enolpyruvyl-6-hydroxy-3-cyclohexene-1-carboxylate synthase / 2-succinyl-6-hydroxy-2,4-cyclohexadiene-1-carboxylate synthase / o-succinylbenzoate synthase (PHYLLO, K14759). Genes: Arabidopsis PHYLLO; E. coli menC.
5) 2-Succinylbenzoate => 2-Succinylbenzoyl-CoA. Reaction R04030: ATP + 2-Succinylbenzoate + CoA <=> AMP + Diphosphate + 2-Succinylbenzoyl-CoA [EC 6.2.1.26]. Catalysed by o-succinylbenzoate---CoA ligase (menE, K01911); o-succinylbenzoate---CoA ligase (AAE14, K14760). Genes: Arabidopsis AAE14; E. coli menE.
6) 2-Succinylbenzoyl-CoA <=> 1,4-Dihydroxy-2-naphthoyl-CoA. Reaction R07263: 2-Succinylbenzoyl-CoA <=> 1,4-Dihydroxy-2-naphthoyl-CoA + H2O [EC 4.1.3.36]. Catalysed by naphthoate synthase (menB, K01661). Genes: Arabidopsis ECHID; E. coli menB.
7) 1,4-Dihydroxy-2-naphthoyl-CoA => 1,4-Dihydroxy-2-naphthoate. Reaction R07262: 1,4-Dihydroxy-2-naphthoyl-CoA + H2O <=> 1,4-Dihydroxy-2-naphthoate + CoA [EC 3.1.2.28]. Catalysed by 1,4-dihydroxy-2-naphthoyl-CoA hydrolase (K12073); 1,4-dihydroxy-2-naphthoyl-CoA hydrolase (menI, DHNAT, K19222). Genes: Arabidopsis DHNAT1, DHNAT2; E. coli menI.
8) Reaction R12254: 1,4-Dihydroxy-2-naphthoate <=> 2-Carboxy-1,4-naphthoquinone.
9) 2-Carboxy-1,4-naphthoquinone + Phytyl diphosphate => 2-Phytyl-1,4-naphthoquinone. Reaction R12255: Phytyl diphosphate + 2-Carboxy-1,4-naphthoquinone <=> 2-Phytyl-1,4-naphthoquinone + Diphosphate + CO2 [EC 2.5.1.130]. Catalysed by 2-carboxy-1,4-naphthoquinone phytyltransferase (ABC4, menA, K23094). Genes: Arabidopsis ABC4.
10) 2-Phytyl-1,4-naphthoquinone => Demethylphylloquinol. Reaction R11061: 2-Phytyl-1,4-naphthoquinone + NADPH + H+ <=> Demethylphylloquinol + NADP+ [EC 1.6.5.12]. Catalysed by demethylphylloquinone reductase (NDC1, ndbB, K17872). Genes: Arabidopsis NDC1.
11) Demethylphylloquinol => Phylloquinol. Reaction R04994: Demethylphylloquinol + S-Adenosyl-L-methionine <=> Phylloquinol + S-Adenosyl-L-homocysteine [EC 2.1.1.329]. Catalysed by demethylphylloquinol methyltransferase (MENG, menG, K23095). Genes: Arabidopsis MENG.

## Reaction sequence 3
1) 4-Hydroxybenzoate + all-trans-Polyprenyl diphosphate => 4-Hydroxy-3-polyprenylbenzoate. Reaction R05000: all-trans-Polyprenyl diphosphate + 4-Hydroxybenzoate <=> 4-Hydroxy-3-polyprenylbenzoate + Diphosphate [EC 2.5.1.39]. Catalysed by 4-hydroxybenzoate polyprenyltransferase (ubiA, K03179); 4-hydroxybenzoate polyprenyltransferase (COQ2, K06125). Genes: human COQ2; budding yeast COQ2; Arabidopsis PPT1; E. coli ubiA.
2) 4-Hydroxy-3-polyprenylbenzoate => 3,4-Dihydroxy-5-polyprenylbenzoate. Reaction R08770: 4-Hydroxy-3-polyprenylbenzoate + 2 Reduced [2Fe-2S] ferredoxin + Oxygen + 2 H+ <=> 3,4-Dihydroxy-5-polyprenylbenzoate + 2 Oxidized [2Fe-2S] ferredoxin + H2O [EC 1.14.15.45, 1.14.13.-]. Catalysed by 4-hydroxy-3-polyprenylbenzoate 5-hydroxylase / 2-methoxy-6-polyprenylphenol 4-hydroxylase (COQ6, K06126). Genes: human COQ6; budding yeast COQ6; Arabidopsis AT3G24200.
3) 3,4-Dihydroxy-5-polyprenylbenzoate => 3-Methoxy-4-hydroxy-5-polyprenylbenzoate. Reaction R08771: 3,4-Dihydroxy-5-polyprenylbenzoate + S-Adenosyl-L-methionine <=> 3-Methoxy-4-hydroxy-5-polyprenylbenzoate + S-Adenosyl-L-homocysteine [EC 2.1.1.114]. Catalysed by polyprenyldihydroxybenzoate methyltransferase / 3-demethylubiquinol 3-O-methyltransferase (COQ3, K00591). Genes: human COQ3; budding yeast COQ3; Arabidopsis COQ3.
4) 3-Methoxy-4-hydroxy-5-polyprenylbenzoate => 2-Polyprenyl-6-methoxyphenol. Reaction R08772: 3-Methoxy-4-hydroxy-5-polyprenylbenzoate <=> 2-Polyprenyl-6-methoxyphenol + CO2 [EC 4.1.1.130, 4.1.1.-]. Catalysed by 4-hydroxy-3-methoxy-5-polyprenylbenzoate decarboxylase (COQ4, K18586). Genes: human COQ4; budding yeast COQ4; Arabidopsis AT2G03690.
5) 2-Polyprenyl-6-methoxyphenol => 2-Methoxy-6-all-trans-polyprenyl-1,4-benzoquinol. Reaction R13426: 2-Polyprenyl-6-methoxyphenol + 2 Reduced [2Fe-2S] ferredoxin + Oxygen + 2 H+ <=> 2-Methoxy-6-all-trans-polyprenyl-1,4-benzoquinol + 2 Oxidized [2Fe-2S] ferredoxin + H2O [EC 1.14.15.46]. Catalysed by 4-hydroxy-3-polyprenylbenzoate 5-hydroxylase / 2-methoxy-6-polyprenylphenol 4-hydroxylase (COQ6, K06126). Genes: human COQ6; budding yeast COQ6; Arabidopsis AT3G24200.
6) 2-Methoxy-6-all-trans-polyprenyl-1,4-benzoquinol => 5-Methoxy-2-methyl-3-(all-trans-polyprenyl)benzene-1,4-diol. Reaction R09737: S-Adenosyl-L-methionine + 2-Methoxy-6-all-trans-polyprenyl-1,4-benzoquinol <=> S-Adenosyl-L-homocysteine + 5-Methoxy-2-methyl-3-(all-trans-polyprenyl)benzene-1,4-diol [EC 2.1.1.201]. Catalysed by demethylmenaquinone methyltransferase / 2-methoxy-6-polyprenyl-1,4-benzoquinol methylase (ubiE, K03183); 2-methoxy-6-polyprenyl-1,4-benzoquinol methylase (COQ5, K06127). Genes: human COQ5; budding yeast COQ5; Arabidopsis AT5G57300; E. coli ubiE.
7) 5-Methoxy-2-methyl-3-(all-trans-polyprenyl)benzene-1,4-diol <=> 2-Polyprenyl-3-methyl-6-methoxy-1,4-benzoquinone. Reaction R13456: 5-Methoxy-2-methyl-3-(all-trans-polyprenyl)benzene-1,4-diol <=> 2-Polyprenyl-3-methyl-6-methoxy-1,4-benzoquinone + 2 H+ + 2 e-.
8) 2-Polyprenyl-3-methyl-6-methoxy-1,4-benzoquinone => 2-Polyprenyl-3-methyl-5-hydroxy-6-methoxy-1,4-benzoquinone. Reaction R13408: 2-Polyprenyl-3-methyl-6-methoxy-1,4-benzoquinone + NADH + Oxygen <=> 2-Polyprenyl-3-methyl-5-hydroxy-6-methoxy-1,4-benzoquinone + NAD+ + H2O [EC 1.14.13.253]. Catalysed by 3-demethoxyubiquinone 3-hydroxylase (NADH) (COQ7, K28034). Genes: human COQ7; budding yeast CAT5.
9) 2-Polyprenyl-3-methyl-5-hydroxy-6-methoxy-1,4-benzoquinone <=> Ubiquinone. Reaction R08781: 2-Polyprenyl-3-methyl-5-hydroxy-6-methoxy-1,4-benzoquinone + S-Adenosyl-L-methionine <=> Ubiquinone + S-Adenosyl-L-homocysteine [EC 2.1.1.64]. Catalysed by polyprenyldihydroxybenzoate methyltransferase / 3-demethylubiquinol 3-O-methyltransferase (COQ3, K00591). Genes: human COQ3; budding yeast COQ3; Arabidopsis COQ3.

## Reaction sequence 4
1) Chorismate <=> Isochorismate. Reaction R01717 (pchA, entC, menF, PHYLLO), as in step 1 of reaction sequence 2.
2) Isochorismate => 2-Succinyl-5-enolpyruvyl-6-hydroxy-3-cyclohexene-1-carboxylate. Reaction R08165 (menD, PHYLLO), as in step 2 of reaction sequence 2.
3) 2-Succinyl-5-enolpyruvyl-6-hydroxy-3-cyclohexene-1-carboxylate => (1R,6R)-6-Hydroxy-2-succinylcyclohexa-2,4-diene-1-carboxylate. Reaction R08166 (menH, PHYLLO), as in step 3 of reaction sequence 2.
4) (1R,6R)-6-Hydroxy-2-succinylcyclohexa-2,4-diene-1-carboxylate => 2-Succinylbenzoate. Reaction R04031 (menC, PHYLLO), as in step 4 of reaction sequence 2.
5) 2-Succinylbenzoate => 2-Succinylbenzoyl-CoA. Reaction R04030 (menE, AAE14), as in step 5 of reaction sequence 2.
6) 2-Succinylbenzoyl-CoA <=> 1,4-Dihydroxy-2-naphthoyl-CoA. Reaction R07263 (menB), as in step 6 of reaction sequence 2.
7) 1,4-Dihydroxy-2-naphthoyl-CoA => 1,4-Dihydroxy-2-naphthoate. Reaction R07262 (1,4-dihydroxy-2-naphthoyl-CoA hydrolase, menI), as in step 7 of reaction sequence 2.
8) 1,4-Dihydroxy-2-naphthoate + all-trans-Polyprenyl diphosphate => Demethylmenaquinol. Reaction R10757: all-trans-Polyprenyl diphosphate + 1,4-Dihydroxy-2-naphthoate <=> Demethylmenaquinol + Diphosphate + CO2 [EC 2.5.1.74]. Catalysed by 1,4-dihydroxy-2-naphthoate polyprenyltransferase (menA, K02548). Genes: E. coli menA.
9) Demethylmenaquinol => Menaquinol. Reaction R09736: Demethylmenaquinol + S-Adenosyl-L-methionine <=> Menaquinol + S-Adenosyl-L-homocysteine [EC 2.1.1.163]. Catalysed by demethylmenaquinone methyltransferase / 2-methoxy-6-polyprenyl-1,4-benzoquinol methylase (ubiE, K03183). Genes: E. coli ubiE.

## Reaction sequence 5
1) Chorismate <=> 4-Hydroxybenzoate. Reaction R01302: 4-Hydroxybenzoate + Pyruvate <=> Chorismate [EC 4.1.3.40]. Catalysed by chorismate lyase (ubiC, K03181); chorismate lyase / 3-hydroxybenzoate synthase (xanB2, K18240). Genes: E. coli ubiC.
2) 4-Hydroxybenzoate + all-trans-Polyprenyl diphosphate => 4-Hydroxy-3-polyprenylbenzoate. Reaction R05000 (ubiA, COQ2), as in step 1 of reaction sequence 3.
3) 4-Hydroxy-3-polyprenylbenzoate => 2-Polyprenylphenol. Reaction R04985: 2-Polyprenylphenol + CO2 <=> 4-Hydroxy-3-polyprenylbenzoate [EC 4.1.1.98]. Catalysed by 4-hydroxy-3-polyprenylbenzoate decarboxylase (ubiD, K03182); flavin prenyltransferase (ubiX, bsdB, K03186). Genes: budding yeast PAD1; E. coli ubiD, ubiX.
4) 2-Polyprenylphenol => 2-Polyprenyl-6-hydroxyphenol. Reaction R08768: 2-Polyprenylphenol + NADPH + H+ + Oxygen <=> 2-Polyprenyl-6-hydroxyphenol + NADP+ + H2O [EC 1.14.13.240, 1.14.13.-]. Catalysed by 2-polyprenylphenol 6-hydroxylase (ubiI, K18800). Genes: E. coli ubiI.
5) 2-Polyprenyl-6-hydroxyphenol => 2-Polyprenyl-6-methoxyphenol. Reaction R08769: 2-Polyprenyl-6-hydroxyphenol + S-Adenosyl-L-methionine <=> 2-Polyprenyl-6-methoxyphenol + S-Adenosyl-L-homocysteine [EC 2.1.1.222]. Catalysed by 2-polyprenyl-6-hydroxyphenyl methylase / 3-demethylubiquinone-9 3-methyltransferase (ubiG, K00568). Genes: E. coli ubiG.
6) 2-Polyprenyl-6-methoxyphenol => 2-Methoxy-6-all-trans-polyprenyl-1,4-benzoquinol. Reaction R12658: 2-Polyprenyl-6-methoxyphenol + Oxygen <=> 2-Methoxy-6-all-trans-polyprenyl-1,4-benzoquinol + H2O [EC 1.14.13.-]. Catalysed by 2-octaprenyl-6-methoxyphenol hydroxylase (ubiH, K03185). Genes: E. coli ubiH.
7) 2-Methoxy-6-all-trans-polyprenyl-1,4-benzoquinol => 5-Methoxy-2-methyl-3-(all-trans-polyprenyl)benzene-1,4-diol. Reaction R09737 (ubiE, COQ5), as in step 6 of reaction sequence 3.
8) 5-Methoxy-2-methyl-3-(all-trans-polyprenyl)benzene-1,4-diol => 3-Demethylubiquinol. Reaction R12067: 5-Methoxy-2-methyl-3-(all-trans-polyprenyl)benzene-1,4-diol + Reduced acceptor + Oxygen <=> 3-Demethylubiquinol + Acceptor + H2O [EC 1.14.99.60]. Catalysed by 3-demethoxyubiquinol 3-hydroxylase (ubiF, K03184); 3-demethoxyubiquinol 3-hydroxylase (coq7, K06134). Genes: human COQ7; budding yeast CAT5; E. coli ubiF.
9) 3-Demethylubiquinol => Ubiquinol. Reaction R12657: S-Adenosyl-L-methionine + 3-Demethylubiquinol <=> S-Adenosyl-L-homocysteine + Ubiquinol [EC 2.1.1.64]. Catalysed by 2-polyprenyl-6-hydroxyphenyl methylase / 3-demethylubiquinone-9 3-methyltransferase (ubiG, K00568). Genes: E. coli ubiG.

## Reaction sequence 6
1) Chorismate <=> 4-Hydroxybenzoate. Reaction R01302 (ubiC, xanB2), as in step 1 of reaction sequence 5.
2) 4-Hydroxybenzoate + all-trans-Polyprenyl diphosphate => 4-Hydroxy-3-polyprenylbenzoate. Reaction R05000 (ubiA, COQ2), as in step 1 of reaction sequence 3.
3) 4-Hydroxy-3-polyprenylbenzoate => 2-Polyprenylphenol. Reaction R04985 (ubiD, ubiX), as in step 3 of reaction sequence 5.
4) 2-Polyprenylphenol => 2-Polyprenyl-6-hydroxyphenol. Reaction R13439: 2-Polyprenylphenol + Prephenate + Acceptor <=> 2-Polyprenyl-6-hydroxyphenol + Phenylpyruvate + CO2 + Reduced acceptor [EC 1.97.1.15]. Catalysed by 2-(all-trans-polyprenyl)phenol 6-hydroxylase (prephenate) UbiU (ubiU, K24844); 2-(all-trans-polyprenyl)phenol 6-hydroxylase (prephenate) UbiV (ubiV, K24845). Genes: E. coli ubiU, ubiV.
5) 2-Polyprenyl-6-hydroxyphenol => 2-Polyprenyl-6-methoxyphenol. Reaction R08769 (ubiG), as in step 5 of reaction sequence 5.
6) 2-Polyprenyl-6-methoxyphenol => 2-Methoxy-6-all-trans-polyprenyl-1,4-benzoquinol. Reaction R13440: 2-Polyprenyl-6-methoxyphenol + Prephenate + Acceptor <=> 2-Methoxy-6-all-trans-polyprenyl-1,4-benzoquinol + Phenylpyruvate + CO2 + Reduced acceptor [EC 1.97.1.15]. Catalysed by 2-(all-trans-polyprenyl)phenol 6-hydroxylase (prephenate) UbiU (ubiU, K24844); 2-(all-trans-polyprenyl)phenol 6-hydroxylase (prephenate) UbiV (ubiV, K24845). Genes: E. coli ubiU, ubiV.
7) 2-Methoxy-6-all-trans-polyprenyl-1,4-benzoquinol => 5-Methoxy-2-methyl-3-(all-trans-polyprenyl)benzene-1,4-diol. Reaction R09737 (ubiE, COQ5), as in step 6 of reaction sequence 3.
8) 5-Methoxy-2-methyl-3-(all-trans-polyprenyl)benzene-1,4-diol => 3-Demethylubiquinol. Reaction R13441: 5-Methoxy-2-methyl-3-(all-trans-polyprenyl)benzene-1,4-diol + Prephenate + Acceptor <=> 3-Demethylubiquinol + Phenylpyruvate + CO2 + Reduced acceptor [EC 1.97.1.15]. Catalysed by 2-(all-trans-polyprenyl)phenol 6-hydroxylase (prephenate) UbiU (ubiU, K24844); 2-(all-trans-polyprenyl)phenol 6-hydroxylase (prephenate) UbiV (ubiV, K24845). Genes: E. coli ubiU, ubiV.
9) 3-Demethylubiquinol => Ubiquinol. Reaction R12657 (ubiG), as in step 9 of reaction sequence 5.

## Reaction sequence 7
1) Chorismate => 3-[(1-Carboxyvinyl)oxy]benzoate. Reaction R10666: Chorismate <=> 3-[(1-Carboxyvinyl)oxy]benzoate + H2O [EC 4.2.1.151]. Catalysed by chorismate dehydratase (mqnA, K11782).
2) 3-[(1-Carboxyvinyl)oxy]benzoate => 6-Amino-6-deoxyfutalosine. Reaction R10667: S-Adenosyl-L-methionine + 3-[(1-Carboxyvinyl)oxy]benzoate + H2O <=> 6-Amino-6-deoxyfutalosine + L-Methionine + HCO3- [EC 2.5.1.120]. Catalysed by aminodeoxyfutalosine synthase (mqnE, K18285).
3) 6-Amino-6-deoxyfutalosine => Futalosine. Reaction R10695: 6-Amino-6-deoxyfutalosine + H2O <=> Futalosine + Ammonia [EC 3.5.4.40]. Catalysed by aminodeoxyfutalosine deaminase (add, K18286); aminodeoxyfutalosine deaminase (mqnX, K20810).
4) Futalosine => Dehypoxanthine futalosine. Reaction R08587: Futalosine + H2O <=> Dehypoxanthine futalosine + Hypoxanthine [EC 3.2.2.26]. Catalysed by futalosine hydrolase (mqnB, K11783).
5) Dehypoxanthine futalosine => Cyclic dehypoxanthine futalosine. Reaction R08588: Dehypoxanthine futalosine + S-Adenosyl-L-methionine <=> Cyclic dehypoxanthine futalosine + 5'-Deoxyadenosine + L-Methionine [EC 1.21.98.1]. Catalysed by cyclic dehypoxanthinyl futalosine synthase (mqnC, K11784).
6) Cyclic dehypoxanthine futalosine => 1,4-Dihydroxy-6-naphthoate. Reaction R08589: Cyclic dehypoxanthine futalosine <=> 1,4-Dihydroxy-6-naphthoate + Glycerone [EC 4.1.99.29, 1.14.-.-]. Catalysed by 5,8-dihydroxy-2-naphthoate synthase (mqnD, K11785).

## Reaction sequence 8
1) Chorismate => 3-[(1-Carboxyvinyl)oxy]benzoate. Reaction R10666 (mqnA), as in step 1 of reaction sequence 7.
2) 3-[(1-Carboxyvinyl)oxy]benzoate => 6-Amino-6-deoxyfutalosine. Reaction R10667 (mqnE), as in step 2 of reaction sequence 7.
3) 6-Amino-6-deoxyfutalosine => Dehypoxanthine futalosine. Reaction R10668: 6-Amino-6-deoxyfutalosine + H2O <=> Dehypoxanthine futalosine + Adenine [EC 3.2.2.30]. Catalysed by adenosylhomocysteine/aminodeoxyfutalosine nucleosidase (K18284).
4) Dehypoxanthine futalosine => Cyclic dehypoxanthine futalosine. Reaction R08588 (mqnC), as in step 5 of reaction sequence 7.
5) Cyclic dehypoxanthine futalosine => 1,4-Dihydroxy-6-naphthoate. Reaction R08589 (mqnD), as in step 6 of reaction sequence 7.

## Reaction sequence 9
1) Homogentisate + all-trans-Nonaprenyl diphosphate => 2-Methyl-6-solanyl-1,4-benzoquinol. Reaction R08782: Homogentisate + all-trans-Nonaprenyl diphosphate <=> 2-Methyl-6-solanyl-1,4-benzoquinol + Diphosphate + CO2 [EC 2.5.1.117]. Catalysed by homogentisate solanesyltransferase (HST, K12501). Genes: Arabidopsis HST.
2) 2-Methyl-6-solanyl-1,4-benzoquinol => Plastoquinol-9. Reaction R10709: S-Adenosyl-L-methionine + 2-Methyl-6-solanyl-1,4-benzoquinol <=> S-Adenosyl-L-homocysteine + Plastoquinol-9 [EC 2.1.1.295]. Catalysed by MPBQ/MSBQ methyltransferase (VTE3, APG1, K12502); MPBQ/MSBQ methyltransferase (K18534). Genes: Arabidopsis APG1.

## Further reactions
  Reaction R07508: beta-Tocopherol <=> alpha-Tocopherol.
  2-Succinylbenzoyl-CoA => Spirodilactone. Reaction R05455: 2-Succinylbenzoyl-CoA <=> Spirodilactone + CoA. Non-enzymatic.
  Spirodilactone => 2-Succinylbenzoate. Reaction R05454: 2-Succinylbenzoate <=> Spirodilactone + H2O.
  Phylloquinol => Vitamin K1 epoxide. Reaction R05144: Gla protein + Vitamin K1 epoxide + H2O <=> Gla protein precursor + Phylloquinol + CO2 + Oxygen [EC 4.1.1.90]. Catalysed by vitamin K-dependent gamma-carboxylase (GGCX, K10106). Genes: human GGCX.
  Vitamin K1 epoxide => Phylloquinone. Reaction R03511: Phylloquinone + Oxidized dithiothreitol + H2O <=> Vitamin K1 epoxide + Dithiothreitol [EC 1.17.4.4]. Catalysed by vitamin-K-epoxide reductase (warfarin-sensitive) (VKORC1, K05357). Genes: human VKORC1L1, VKORC1.
  Phylloquinone => Phylloquinol. Reaction R03816: Phylloquinone + NADH + H+ <=> Phylloquinol + NAD+ [EC 1.6.5.2]. Catalysed by NAD(P)H dehydrogenase (quinone) (NQO1, K00355); NAD(P)H dehydrogenase (quinone) (wrbA, K03809); NAD(P)H dehydrogenase (quinone) (qorB, K19267). Genes: human NQO1; budding yeast RFS1, YCP4, PST2; Arabidopsis AT4G27270, AT4G36750, FQR1, AT5G58800; E. coli wrbA, qorB.
  4-Hydroxybenzoate => 4-(beta-D-Glucosyloxy)benzoate. Reaction R01304: UDP-glucose + 4-Hydroxybenzoate <=> UDP + 4-(beta-D-Glucosyloxy)benzoate [EC 2.4.1.194]. Enzyme: 4-hydroxybenzoate 4-O-beta-D-glucosyltransferase.
  4-(beta-D-Glucosyloxy)benzoate => 4-Hydroxybenzoate. Reaction R09039: 4-(beta-D-Glucosyloxy)benzoate + H2O <=> 4-Hydroxybenzoate + D-Glucose [EC 3.2.1.-].
  Geranyl diphosphate + 4-Hydroxybenzoate => Geranyl-hydroxybenzoate. Reaction R09040: 4-Hydroxybenzoate + Geranyl diphosphate <=> Geranyl-hydroxybenzoate + Diphosphate [EC 2.5.1.93]. Catalysed by 4-hydroxybenzoate geranyltransferase (LEPGT, K13565).
  Reaction R09041: Geranyl-hydroxybenzoate <=> Geranylhydroquinone.
  Geranylhydroquinone => 3''-Hydroxy-geranylhydroquinone. Reaction R09042: Geranylhydroquinone + [Reduced NADPH---hemoprotein reductase] + Oxygen <=> 3''-Hydroxy-geranylhydroquinone + [Oxidized NADPH---hemoprotein reductase] + H2O [EC 1.14.14.174, 1.14.13.116]. Catalysed by geranylhydroquinone 3''-hydroxylase (CYP76B74, K24441).
  Reaction R09043: 3''-Hydroxy-geranylhydroquinone <=> Deoxyshikonin.
  Reaction R09044: Deoxyshikonin <=> Shikonin.
  Reaction R09045: Geranylhydroquinone <=> Dihydroshikonofuran.
  Reaction R09046: Dihydroshikonofuran <=> Dihydroechinofuran.
  Links 2-Polyprenyl-3-methyl-6-methoxy-1,4-benzoquinone and 2-Polyprenyl-3-methyl-5-hydroxy-6-methoxy-1,4-benzoquinone. Reaction R08775: 2-Polyprenyl-3-methyl-6-methoxy-1,4-benzoquinone + Reduced acceptor + Oxygen <=> 2-Polyprenyl-3-methyl-5-hydroxy-6-methoxy-1,4-benzoquinone + Acceptor + H2O [EC 1.14.13.-]. Catalysed by 3-demethoxyubiquinol 3-hydroxylase (ubiF, K03184); 3-demethoxyubiquinol 3-hydroxylase (coq7, K06134). Genes: human COQ7; budding yeast CAT5; E. coli ubiF.
  Menaquinol => 2,3-Epoxymenaquinone. Reaction R09991: 2,3-Epoxymenaquinone + Gla protein + H2O <=> Menaquinol + Gla protein precursor + CO2 + Oxygen [EC 4.1.1.90]. Catalysed by vitamin K-dependent gamma-carboxylase (GGCX, K10106). Genes: human GGCX.
  2,3-Epoxymenaquinone => Menaquinone. Reaction R09992: 2,3-Epoxymenaquinone + Dithiothreitol <=> Menaquinone + Oxidized dithiothreitol + H2O [EC 1.17.4.4]. Catalysed by vitamin-K-epoxide reductase (warfarin-sensitive) (VKORC1, K05357). Genes: human VKORC1L1, VKORC1.
  Menaquinone => Menaquinol. Reaction R02964: Menaquinone + H+ + NADH <=> Menaquinol + NAD+ [EC 1.6.5.2]. Catalysed by NAD(P)H dehydrogenase (quinone) (NQO1, K00355); NAD(P)H dehydrogenase (quinone) (wrbA, K03809); NAD(P)H dehydrogenase (quinone) (qorB, K19267). Genes: human NQO1; budding yeast RFS1, YCP4, PST2; Arabidopsis AT4G27270, AT4G36750, FQR1, AT5G58800; E. coli wrbA, qorB.
  Reaction R08596: 1,4-Dihydroxy-6-naphthoate <=> Menaquinone.
  L-Tyrosine => 3-(4-Hydroxyphenyl)pyruvate. Reaction R00734: L-Tyrosine + 2-Oxoglutarate <=> 3-(4-Hydroxyphenyl)pyruvate + L-Glutamate [EC 2.6.1.1, 2.6.1.5, 2.6.1.57, 2.6.1.9]. Catalysed by tyrosine aminotransferase (TAT, K00815); aromatic amino acid aminotransferase I / 2-aminoadipate transaminase (ARO8, K00838). Genes: human TAT; budding yeast ARO8; Arabidopsis TAT3, AT4G23590, AT4G28410, AT4G28420, AT5G36160, TAT7.
  3-(4-Hydroxyphenyl)pyruvate => Homogentisate. Reaction R02521: 3-(4-Hydroxyphenyl)pyruvate + Oxygen <=> Homogentisate + CO2 [EC 1.13.11.27]. Catalysed by 4-hydroxyphenylpyruvate dioxygenase (HPD, hppD, K00457). Genes: human HPD; Arabidopsis PDS1.
  3-(4-Hydroxyphenyl)pyruvate => (R)-3-(4-Hydroxyphenyl)lactate. Reaction R03337: (R)-3-(4-Hydroxyphenyl)lactate + NAD+ <=> 3-(4-Hydroxyphenyl)pyruvate + NADH + H+ [EC 1.1.1.110, 1.1.1.237]. Catalysed by hydroxyphenylpyruvate reductase (HPPR, K18606).
  (R)-3-(4-Hydroxyphenyl)lactate => 4-Coumarate. Reaction R08766: (R)-3-(4-Hydroxyphenyl)lactate <=> 4-Coumarate + H2O [EC 4.2.1.-].
  4-Coumarate => p-Coumaroyl-CoA. Reaction R01616: ATP + 4-Coumarate + CoA <=> AMP + Diphosphate + p-Coumaroyl-CoA [EC 6.2.1.12]. Catalysed by 4-coumarate--CoA ligase (K01904). Genes: Arabidopsis 4CL1, ACOS5, 4CL3, 4CL5, 4CL2, AT4G05160, AT4G19010, AT5G63380.
  p-Coumaroyl-CoA => 4-Hydroxybenzoyl-CoA. Reaction R08767: p-Coumaroyl-CoA + CoA + NAD+ + H2O <=> 4-Hydroxybenzoyl-CoA + Acetyl-CoA + NADH + H+.
  4-Hydroxybenzoyl-CoA => 4-Hydroxybenzoate. Reaction R01301: 4-Hydroxybenzoyl-CoA + H2O <=> 4-Hydroxybenzoate + CoA [EC 3.1.2.23]. Catalysed by 4-hydroxybenzoyl-CoA thioesterase (K01075).
  3-(4-Hydroxyphenyl)pyruvate => (R)-3-(4-Hydroxyphenyl)lactate. Reaction R03339: (R)-3-(4-Hydroxyphenyl)lactate + NADP+ <=> 3-(4-Hydroxyphenyl)pyruvate + NADPH + H+ [EC 1.1.1.237]. Catalysed by hydroxyphenylpyruvate reductase (HPPR, K18606).
  2-Hexaprenyl-3-methyl-5-hydroxy-6-methoxy-1,4-benzoquinone => Ubiquinone. Reaction R02175: 2-Hexaprenyl-3-methyl-5-hydroxy-6-methoxy-1,4-benzoquinone + S-Adenosyl-L-methionine <=> Ubiquinone-6 + S-Adenosyl-L-homocysteine [EC 2.1.1.64]. Catalysed by polyprenyldihydroxybenzoate methyltransferase / 3-demethylubiquinol 3-O-methyltransferase (COQ3, K00591). Genes: human COQ3; budding yeast COQ3; Arabidopsis COQ3.
  trans-Cinnamate => 4-Coumarate. Reaction R02253: trans-Cinnamate + [Reduced NADPH---hemoprotein reductase] + Oxygen <=> 4-Coumarate + [Oxidized NADPH---hemoprotein reductase] + H2O [EC 1.14.14.91]. Catalysed by trans-cinnamate 4-monooxygenase (CYP73A, K00487). Genes: Arabidopsis C4H.
  Reaction R07235: S-Adenosyl-L-methionine + 3-Demethylubiquinone-9 <=> S-Adenosyl-L-homocysteine + Ubiquinone-9 [EC 2.1.1.64]. Catalysed by polyprenyldihydroxybenzoate methyltransferase / 3-demethylubiquinol 3-O-methyltransferase (COQ3, K00591). Genes: human COQ3; budding yeast COQ3; Arabidopsis COQ3.
  Reaction R08773: 2-Polyprenyl-6-methoxyphenol + Oxygen <=> 2-Polyprenyl-6-methoxy-1,4-benzoquinone + H2O [EC 1.14.13.-]. Catalysed by 2-octaprenyl-6-methoxyphenol hydroxylase (ubiH, K03185); 4-hydroxy-3-polyprenylbenzoate 5-hydroxylase / 2-methoxy-6-polyprenylphenol 4-hydroxylase (COQ6, K06126). Genes: human COQ6; budding yeast COQ6; Arabidopsis AT3G24200; E. coli ubiH.
  Reaction R08774: 2-Polyprenyl-6-methoxy-1,4-benzoquinone + S-Adenosyl-L-methionine <=> 2-Polyprenyl-3-methyl-6-methoxy-1,4-benzoquinone + S-Adenosyl-L-homocysteine. Catalysed by demethylmenaquinone methyltransferase / 2-methoxy-6-polyprenyl-1,4-benzoquinol methylase (ubiE, K03183); 2-methoxy-6-polyprenyl-1,4-benzoquinol methylase (COQ5, K06127). Genes: human COQ5; budding yeast COQ5; Arabidopsis AT5G57300; E. coli ubiE.

## Other orthologs on the map
  2-(all-trans-polyprenyl)phenol 6-hydroxylase (prephenate) accessory factor UbiT (ubiT, K24843): E. coli ubiT

Name of this pathway: Ubiquinone and other terpenoid-quinone biosynthesis
KEGG reference pathway map00130
Class: Metabolism > Metabolism of cofactors and vitamins

Ubiquinone (UQ), also called coenzyme Q, and plastoquinone (PQ) are electron carriers in oxidative phosphorylation and photosynthesis, respectively. The quinoid nucleus of ubiquinone is derived from the shikimate pathway; 4-hydroxybenzoate is directly formed from chorismate in bacteria, while it can be formed from either chorismate or tyrosine in yeast. The following biosynthesis of terpenoid moiety involves reactions of prenylation, decarboxylation, and three hydroxylations alternating with three methylations. The order of these reactions are somewhat different between bacteria and yeast. Phylloquinone (vitamin K1), menaquinone (vitamin K2), and tocopherol (vitamin E) are fat-soluble vitamins. Phylloquinone is a compound present in all photosynthetic plants serving as a cofactor for photosystem I-mediated electron transport. Menaquinone is an obligatory component of the electron-transfer pathway in bacteria.

## Modules
  Tocopherol/tocotorienol biosynthesis, homogentisate + phytyl/geranylgeranyl-PP => tocopherol/tocotorienol (M00112)
  Ubiquinone biosynthesis, eukaryotes, 4-hydroxybenzoate + polyprenyl-PP => ubiquinone (M00128)
  Menaquinone biosynthesis, chorismate (+ polyprenyl-PP) => menaquinol (M00116)
  Ubiquinone biosynthesis, prokaryotes, chorismate (+ polyprenyl-PP) => ubiquinol (M00117)
  Menaquinone biosynthesis, modified futalosine pathway (M00931)
  Phylloquinone biosynthesis, chorismate (+ phytyl-PP) => phylloquinol (M00932)
  Plastoquinone biosynthesis, homogentisate + solanesyl-PP => plastoquinol (M00933)
  Menaquinone biosynthesis, futalosine pathway (M00930)
  Ubiquinone biosynthesis, O2-independent, prokaryotes, chorismate (+ polyprenyl-PP) => ubiquinol (M00989)

## Related pathways
  Oxidative phosphorylation (map00190)
  Phenylalanine, tyrosine and tryptophan biosynthesis (map00400)
  Terpenoid backbone biosynthesis (map00900)
  Phenylpropanoid biosynthesis (map00940)
  Complement and coagulation cascades (map04610)

## Cross-references
  GO: 0006744 0009234 0042372

## References
  Ward MJ et al. A derivative of the menaquinone precursor 1,4-dihydroxy-2-naphthoate is involved in the reductive transformation of carbon tetrachloride by aerobically grown Shewanella oneidensis MR-1. Appl Microbiol Biotechnol 63:571-7 (2004) doi:10.1007/s00253-003-1407-3
  Monzingo AF et al. The X-ray structure of Escherichia coli RraA (MenG), A protein inhibitor of RNA processing. J Mol Biol 332:1015-24 (2003) doi:10.1016/S0022-2836(03)00970-7
  Johnson TW et al. Recruitment of a foreign quinone into the A1 site of photosystem I. In vivo replacement of plastoquinone-9 by media-supplemented naphthoquinones in phylloquinone biosynthetic pathway mutants of Synechocystis sp. PCC 6803. J Biol Chem 276:39512-21 (2001) doi:10.1074/jbc.M104040200
  Wade Johnson T et al. The menD and menE homologs code for 2-succinyl-6-hydroxyl-2,4-cyclohexadiene-1-carboxylate synthase and O-succinylbenzoic acid-CoA synthase in the phylloquinone biosynthetic pathway of Synechocystis sp. PCC 6803. Biochim Biophys Acta 1557:67-76 (2003) doi:10.1016/S0005-2728(02)00396-1
  Gin P et al. The Saccharomyces cerevisiae COQ6 gene encodes a mitochondrial flavin-dependent monooxygenase required for coenzyme Q biosynthesis. J Biol Chem 278:25308-16 (2003) doi:10.1074/jbc.M303234200
  Jiang M et al. Identification and Characterization of (1R,6R)-2-Succinyl-6-hydroxy-2,4-cyclohexadiene-1-carboxylate Synthase in the Menaquinone Biosynthesis of Escherichia coli. Biochemistry 47:3426-34 (2008) doi:10.1021/bi7023755
  Jiang M et al. Menaquinone biosynthesis in Escherichia coli: identification of 2-succinyl-5-enolpyruvyl-6-hydroxy-3-cyclohexene-1-carboxylate as a novel intermediate and re-evaluation of MenD activity. Biochemistry 46:10979-89 (2007) doi:10.1021/bi700810x
  Jiang M et al. Determination of the stereochemistry of 2-succinyl-5-enolpyruvyl-6-hydroxy-3- cyclohexene-1-carboxylate, a key intermediate in menaquinone biosynthesis. Org Lett 9:4765-7 (2007) doi:10.1021/ol702126m
  Hiratsuka T et al. An alternative menaquinone biosynthetic pathway operating in microorganisms. Science 321:1670-3 (2008) doi:10.1126/science.1160446
  Loscher R and Heide L. Biosynthesis of p-Hydroxybenzoate from p-Coumarate and p-Coumaroyl-Coenzyme A in Cell-Free Extracts of Lithospermum erythrorhizon Cell Cultures. Plant Physiol 106:271-279 (1994) doi:10.1104/pp.106.1.271
  Meganathan R. Ubiquinone biosynthesis in microorganisms. FEMS Microbiol Lett 203:131-9 (2001) doi:10.1111/j.1574-6968.2001.tb10831.x
  Cheng Z et al. Highly divergent methyltransferases catalyze a conserved reaction in tocopherol and plastoquinone synthesis in cyanobacteria and photosynthetic eukaryotes. Plant Cell 15:2343-56 (2003) doi:10.1105/tpc.013656
  Sadre R et al. Characterization of homogentisate prenyltransferases involved in plastoquinone-9 and tocochromanol biosynthesis. FEBS Lett 580:5357-62 (2006) doi:10.1016/j.febslet.2006.09.002
  Hofius D and Sonnewald U. Vitamin E biosynthesis: biochemistry meets cell biology. Trends Plant Sci 8:6-8 (2003) doi:10.1016/S1360-1385(02)00002-X
  Kawamukai M. Biosynthesis, bioproduction and novel roles of ubiquinone. J Biosci Bioeng 94:511-7 (2002) doi:10.1016/S1389-1723(02)80188-8
  Tie JK et al. Functional study of the vitamin K cycle in mammalian cells. Blood 117:2967-74 (2011) doi:10.1182/blood-2010-08-304303
  Zhou L et al. The diffusible factor synthase XanB2 is a bifunctional chorismatase that links the shikimate pathway to ubiquinone and xanthomonadins biosynthetic pathways. Mol Microbiol 87:80-93 (2013) doi:10.1111/mmi.12084
  PubMed ids linked to this entry: 11470786, 11583838, 12232327, 12523993, 12615349, 12721307, 12908086, 14499605, 14508009, 16233343, 16989822, 17760421, 17956107, 18284213, 18801996, 21239697, 23113660
